H4K20me2 stabilizes 53BP1 on sites of DNA-damage through its Tudor domain
Histone H4 Lysine 20 (H4K20) Methylation, Expanding the Signaling Potential of the Proteome One Methyl Moiety at a Time. Rick van Nuland, et al. Mol Cell Proteomics. 2016 Mar;15(3):755-764. PMC4813698, F2

H4K20me2 stabilizes 53BP1 on sites of DNA-damage through its Tudor domain. a and b, upon DNA-damage Ku70 (purple) binds to the exposed DNA-ends and recruits Set8 (orange). SETD8 mono-methylates H4K20 (red lollipop) at the site of damage. c, subsequently SUV4-20H1 and/or SUV4-20H2 (blue) use the H4K20me1 as a substrate and convert in into H4K20me2 (double-red lollipops). 53BP1 (green) binds to sites of damage and gets stabilized on chromatin by directly interacting with H4K20me2 through its Tudor domain followed by other proteins in the DNA-damage repair pathway. d, alternatively, H4K20me1 is stabilizing 53BP1 at the sites of damage and induces DNA-damage repair.

Possible Homo sapiens genes, matched automatically to the figure's text: TP53BP1, XRCC6, KMT5A
